Complex: Classical and lectin pathway C5 convertase complex C4b2a3b-B
Organism: Homo sapiens
Complex Portal accession: CPX-6158
Also called: Classical and lectin pathway C3 convertase complex C4b2bC3b; Classical and lectin pathway C3 convertase complex C4bC2bC3b-B; Classical and lectin pathway C3 convertase complex C4b2bC3b-B; Classical and lectin pathway C3 convertase complex C4bC2bC3b; Classical and lectin pathway C3 convertase complex C4bC2aC3b
Assembly: Heterohexamer

A serine-type endopeptidase complex of the classical and lectin pathway of complement activation of the innate immune system. Cleaves Complement C5 precurser (P01031) into anaphylatoxin C5a (P01031-PRO_0000005988) and Complement C5b (P01031-PRO_0000005985, P01031-PRO_0000005989). Binds to pathogen cells via its reactive thioester moiety. Acts as an opsonin and interacts with glycoproteins and carbohydrates on pathogenic or apoptotic target cell surfaces through its reactive thioester moiety. Opsonization of target cells leads to enhanced phagocytosis, lysis of target cells via membrane attack complex assembly, clearance of antibody-antigen complexes and up-regulation of the adaptive response.

Properties: Classical and lectin pathways C5 convertase is formed by the binding of the classical and lectin pathways C3 convertase to its catalytic product, C3b.

Gene Ontology: serine-type endopeptidase activity (GO:0004252); complement activation (GO:0006956); extrinsic component of plasma membrane (GO:0019897); positive regulation of immune response (GO:0050778); positive regulation of opsonization (GO:1903028)

Components:
the complex Classical and lectin pathway C3 convertase complex C4b2a-B (CPX-6156), 1 copy
the complex Complement C3b complex (CPX-973), 1 copy

All protein subunits: C2, C3, C4B
Disease: Immunodeficiency due to an early component of complement deficiency [MONDO:0015699]: a primary immunodeficiency due to a deficiency in either complement components C1q, C1r, C1s, C2 or C4 characterized by increased susceptibility to bacterial infections, particularly with encapsulated bacteria, and increased risk for autoimmune disease. Most commonly, these include systemic lupus erythematosus (SLE), SLE-like disease, Henoch-Schonlein purpura, polymyositis and arthralgia. Disease severity is variable and dependent on the complement affected.; Age-related macular degeneration [EFO:0001365]: age-related loss of vision in the central portion of the retina (macula), secondary to retinal degeneration.; Systemic lupus erythematosus [MONDO:0007915]: an autoimmune multi-organ disease typically associated with vasculopathy and autoantibody production. Most patients have antinuclear antibodies (ANA). The presence of anti-dsDNA or anti-Smith antibodies are highly-specific.; Atypical hemolytic-uremic syndrome with C3 anomaly [MONDO:0016244 & MONDO:0013043]: an autosomal dominant, atypical form of hemolytic-uremic syndrome (aHUS, a thrombotic microangiopathy) characterized by mechanical hemolytic anemia, thrombocytopenia, and renal dysfunction.; Complement component 3 (C3) deficiency [MONDO:0013417]: a rare, autosomal recessive defect of the complement classical pathway. Patients develop recurrent, severe, pyogenic infections because of ineffective opsonization of pathogens. Some patients may also develop autoimmune disorders, such as arthralgia and vasculitic rashes, lupus-like syndrome and membranoproliferative glomerulonephritis.
EC: 3.4.21.43
Evidence: biological system reconstruction evidence based on inference from background scientific knowledge used in manual assertion (ECO:0005547)
References: PMID 12878586, PMID 2387864, PMID 3495629, PMID 6906228, PMID 19302245, PMID 12440962, PMID 26489954